# Lymphocryptovirus DNA helicase/primase complex-associated protein
KEGG ortholog K25245
Symbol: BBLF2/3

Pathways:
- Viral replication (map03240)

Functional classification:
- KEGG Orthology (KO) > Brite Hierarchies > Viral protein families > Viral proteins
- Viral proteins > dsDNA viruses > Epstein-Barr virus (Human herpesvirus 4)

References:
- Thierry E et al. Production and characterisation of Epstein-Barr virus helicase-primase complex and its accessory protein BBLF2/3. Virus Genes 51:171-81 (2015) doi:10.1007/s11262-015-1233-6
